MNXR205642: reaction in the MetaNetX namespace

Reaction: benzo[a]pyrene [side 1] = benzo[a]pyrene [side 2]
Mass and charge balanced. Transport between compartments.
Compounds:
- benzo[a]pyrene (MNXM3216; chebi:29865), C20H12, charge 0, SMILES C1=CC2=CC3=C4C(=C2C=C1)C=CC1=C4C(=CC=C1)C=C3

The same reaction in each source database:
- VMH HMR_7109: Benzpyrene [extracellular] => Benzpyrene [cytosol]
